Organism: Shewanella oneidensis (strain ATCC 700550 / JCM 31522 / CIP 106686 / LMG 19005 / NCIMB 14063 / MR-1)

Sub-pathway: acetyl-CoA from acetate
Step 1 of 2: Acetate kinase, gene ackA (SO_2915), UniProt Q8ED55, EC 2.7.2.1
  acetate + ATP = acetyl phosphate + ADP [RHEA:11352]
  Cofactors: Mg(2+), Mn(2+)
  Location: Cytoplasm
  Function: Catalyzes the formation of acetyl phosphate from acetate and ATP. Can also catalyze the reverse reaction.
  Evidence for the pathway: by sequence model

Pathway: acetyl-CoA biosynthesis (metabolic intermediate biosynthesis) in Shewanella oneidensis (strain ATCC 700550 / JCM 31522 / CIP 106686 / LMG 19005 / NCIMB 14063 / MR-1).
